A human disease entry

Genes:
(PDB2) TNFRSF11A (TNF receptor superfamily member 11a)
(PDB3) SQSTM1 (sequestosome 1)
(PDB5) TNFRSF11B (TNF receptor superfamily member 11b)
(PDB6) ZNF687 (zinc finger protein 687)

Pathways:
Autophagy - animal (hsa04140)
Mitophagy - animal (hsa04137)
Osteoclast differentiation (hsa04380)
Cytokine-cytokine receptor interaction (hsa04060)
NF-kappa B signaling pathway (hsa04064)

Networks:
TNF signaling (nt06516)
Autophagy (nt06532)
Mitophagy (nt06536)

Drugs:
Calcitonin salmon
Etidronate disodium
Pamidronate disodium
Alendronate sodium
Risedronate sodium
Sodium risedronate hydrate
Risedronate sodium monohydrate
Zoledronic acid

The disease described above: Paget disease of bone
KEGG disease H00437
Category: Musculoskeletal disease

Paget disease of bone (PDB) are rare inherited osteolytic disorders that show phenotypic overlap. Patients with these diseases carry mutations in RANK/TNFRSF11A, OPG/TNFRSF11B or SQSTM1, resulting in activation of RANKL-RANK signaling axis with increases in bone resorption. Hearing impairment and tooth loss is common. Apart from juvenile-onset Paget's disease (PDB5), the condition is inherited as an autosomal dominant trait.

Classification:
Human diseases in ICD-11 classification > 15 Diseases of the musculoskeletal system or connective tissue > Osteopathies or chondropathies > FB85  Paget disease of bone
Pathway-based classification of diseases > Signal transduction > nt06516  TNF signaling
Pathway-based classification of diseases > Cellular process > nt06532  Autophagy
Pathway-based classification of diseases > Cellular process > nt06536  Mitophagy

Cross-references:
ICD-11: FB85
MeSH: D010001
OMIM: 602080 167250 239000 616833

References:
Whyte MP. Paget's disease of bone and genetic disorders of RANKL/OPG/RANK/NF-kappaB signaling. Ann N Y Acad Sci 1068:143-64 (2006) doi:10.1196/annals.1346.016
Hughes AE et al. Mutations in TNFRSF11A, affecting the signal peptide of RANK, cause familial expansile osteolysis. Nat Genet 24:45-8 (2000) PMID:10615125 [TNFRSF11A]
Laurin N et al. Recurrent mutation of the gene encoding sequestosome 1 (SQSTM1/p62) in Paget disease of bone. Am J Hum Genet 70:1582-8 (2002) PMID:11992264 [SQSTM1]
Whyte MP et al. Osteoprotegerin deficiency and juvenile Paget's disease. N Engl J Med 347:175-84 (2002) PMID:12124406 [TNFRSF11B]
Divisato G et al. ZNF687 Mutations in Severe Paget Disease of Bone Associated with Giant Cell Tumor. Am J Hum Genet 98:275-86 (2016) PMID:26849110 [ZNF687]
